MNXR174291: cyclic 3',5'-phosphodiesterase

Reaction: Cyclic-3-5-Ribonucleoside-Monophosphates (MNXM507283) + H2O (WATER) = nucleoside 5'-phosphate (MNXM737906)
Not balanced or not checked.
Compounds:
- Cyclic-3-5-Ribonucleoside-Monophosphates (MNXM507283; seedM:cpd26763), C5H7O6P*, charge -1, SMILES [*][C@@H]1O[C@@H]2COP(=O)([O-])O[C@H]2[C@H]1O
- H2O (WATER; mnx:WATER), H2O, charge 0, SMILES [H]O[H]
- nucleoside 5'-phosphate (MNXM737906; chebi:16701), C5H9O6P*2, charge 0, SMILES [*][C@@H]1[C@H](O)[C@@H](COP(=O)(O)O)O[C@H]1[*]
EC numbers: 3.1.4.17 (3',5'-cyclic-nucleotide phosphodiesterase)

The same reaction in each source database:
- ModelSEED rxn17864 (cyclic 3',5'-phosphodiesterase; 3', 5'-cyclic nucleoside monophosphate phosphodiesterase; 3',5'-cyclic-nucleotide 5'-nucleotidohydrolase; 3',5'-cyclic-nucleotide phosphodiesterase; 3',5'-cyclonucleotide phosphodiesterase; 3',5'-nucleotide phosphodiesterase; 3': 5'-monophosphate phosphodiesterase (cyclic CMP); 3':5'-cyclic nucleotide 5'-nucleotidohydrolase; 3.1.4.17-RXN.c; PDE; cyclic 3',5'-mononucleotide phosphodiesterase; cyclic 3',5'-nucleotide phosphodiesterase; cyclic 3',5-nucleotide monophosphate phosphodiesterase; cyclic nucleotide phosphodiesterase; cytidine 3':5'-monophosphate phosphodiesterase (cyclic CMP); nucleoside 3',5'-cyclic phosphate diesterase; nucleoside-3',5-monophosphate phosphodiesterase): H2O + Cyclic-3-5-Ribonucleoside-Monophosphates = H+ + Nucleoside-Monophosphates
